Type: protein
Organism: Homo sapiens

Targets:
[this protein] is a component of MBD2/NuRD complex (complex). PMID 27098840
[this protein] is a component of MBD3/NuRD complex (complex). PMID 27098840
[this protein] represses the expression of FSHR by transcriptional regulation (indirect). PMID 23086931

Regulator: MTA2
Identifier: O94776
Protein name: Metastasis-associated protein MTA2